The design of a theranostic nanoplatform (99mTc-NPAIE-MSA) integrating AIE, ⁹⁹mTc radionuclide, and STING agonist for multimodal imaging and combinational therapy
PMC12983522

Automatic matches of the figure's words to Homo sapiens gene names (unchecked): CGAS, IRF3, TBK1
